Relations of Homo sapiens 2-hydro-beta-NAD(2-) in HumanCyc, through Pathway Commons
Pathway Commons derived these pairs by rule from the database's reactions. Any PMIDs belong to those reactions, and may not test the pair.

2-hydro-beta-NAD(2-) is used to produce hydrogen peroxide.